OR2T27 (Homo sapiens): relations recorded in Comparative Toxicogenomics Database

OR2T27 is affected by 2-palmitoylglycerol [PMID 37199045]; benzo[a]pyrene [PMID 27901495].